FCGR2A: innate immunity interactions
Curated in InnateDB. Organism: Homo sapiens.

- CD14 physically associates with FCGR2A (CD32) (physical association; CD14 DNA). fluorescent resonance energy transfer, monocyte, PMID 11745332